6 reactions in ModelSEED biochemistry, ordered through shared intermediates.

1. NADH + O2 + H+ + Echinenone => H2O + NAD + 3-Hydroxyechinenone
  echinenone,NADH:oxygen 3'-oxidoreductase, rxn39821
2. Echinenone + 2 Plastoquinol-9 => H2O + beta-Carotene + 2 Plastoquinone A
  unnamed reaction, rxn44810
3. beta-Carotene => beta-Cryptoxanthin
  beta-carotene,NADH:oxygen 3-oxidoreductase, rxn07389; EC 1.14.13.-, 1.14.13.129
4. beta-Cryptoxanthin => Zeaxanthin
  beta-cryptoxanthin,NADH:oxygen 3'-oxidoreductase, rxn07390; EC 1.14.13.-, 1.14.13.129
5. O2 + 2 H+ + beta-Carotene + 2 Reduced-ferredoxins <=> H2O + beta-Cryptoxanthin + 2 Oxidized-ferredoxins
  CrtZ, rxn41219
6. O2 + 2 H+ + beta-Cryptoxanthin + 2 Reduced-ferredoxins <=> H2O + Zeaxanthin + 2 Oxidized-ferredoxins
  CrtZ, rxn48405

The MetaCyc pathway above is echinenone and zeaxanthin biosynthesis (Synechocystis).
Classes: C40 Carotenoid Biosynthesis; Tetraterpenoid Biosynthesis; Carotenoid Biosynthesis; Terpenoid Biosynthesis; Secondary Metabolite Biosynthesis
Contains: zeaxanthin biosynthesis